Study of the Mechanism of Antiemetic Effect of Lavandula angustifolia Mill. Essential Oil Based on Ca2+/CaMKII/ERK1/2 Pathway
Study of the Mechanism of Antiemetic Effect of Lavandula angustifolia Mill. Essential Oil Based on Ca2+/CaMKII/ERK1/2 Pathway. Jia Li, et al. Drug Des Devel Ther. 2022;16:2407-2422. PMC9341382, F8

Mechanism display of LEO suppressed vomiting via Ca2+/CaMKII/ERK1/2 signaling pathway. *P < 0.05, **P < 0.01 vs control group; #P < 0.05, ##P < 0.01 vs model group.
